Reaction: Succinyl-CoA + D-Homoserine <-> Coenzyme A + O-Succinyl-D-homoserine (SABIO-RK)

Escherichia coli: homoserine O-succinyltransferase (EC 2.3.1.46), metAS (P07623). Source: Enzyme-catalyzed acylation of homoserine: mechanistic characterization of the Escherichia coli metA-encoded homoserine transsuccinylase (PMID 10572016).
  D-Homoserine + Succinyl-CoA => O-Succinyl-D-homoserine + Coenzyme A; rate law Michaelis-Menten; recombinant; pH 7.5, 25 °C; Km(D-Homoserine) 0.01 ± 0.002 M, kcat 12 ± 2 s^-1, kcat/Km(D-Homoserine) 1200 M^-1 s^-1